Drug: Etokimab (USAN)
KEGG drug D11449

## Properties
Formula: C6534H10088N1724O2018S46
Exact mass: 146464.6915
Mol weight: 146555.42
Type: Peptide Monoclonal antibody
Sequence: (Heavy chain) QVQLMQSGAE VKKPGASVKV SCKASGYTFT SYWMHWVRQA PGQGLEWMGT IYPRNSNTDY NQKFKARVTM TRDTSTSTVY MELSSLRSED TAVYYCARPL YYYLTSPPTL FWGQGTLVTV SSASTKGPSV FPLAPSSKST SGGTAALGCL VKDYFPEPVT VSWNSGALTS GVHTFPAVLQ SSGLYSLSSV VTVPSSSLGT QTYICNVNHK PSNTKVDKKV EPKSCDKTHT CPPCPAPELL GGPSVFLFPP KPKDTLMISR TPEVTCVVVD VSHEDPEVKF NWYVDGVEVH NAKTKPREEQ YNSTYRVVSV LTVLHQDWLN GKEYKCKVSN KALPAPIEKT ISKAKGQPRE PQVYTLPPSR DELTKNQVSL TCLVKGFYPS DIAVEWESNG QPENNYKTTP PVLDSDGSFF LYSKLTVDKS RWQQGNVFSC SVMHEALHNH YTQKSLSLSP GK (Light chain) DIQLTQSPSF LSASVGDRVT ITCKASQDVG TAVAWYQQKP GKAPKLLIYW ASTRHTGVPS RFSGSGSGTE FTLTISSLQP EDFATYYCQQ AKTYPFTFGS GTKLEIKRTV AAPSVFIFPP SDEQLKSGTA SVVCLLNNFY PREAKVQWKV DNALQSGNSQ ESVTEQDSKD STYSLSSTLT LSKADYEKHK VYACEVTHQG LSSPVTKSFN RGEC (Disulfide bridge: H22-H96, H149-H205, H225-L214, H231-H'231, H234-H'234, H266-H326, H372-H430, H'22-H'96, H'149-H'205, H'225-L'214, H'266-H'326, H'372-H'430, L23-L88, L134-L194, L'23-L'88, L'134-L'194)

## Efficacy
Anti-inflammatory, Anti-interleukin 33 antibody

## Targets
IL33

## Pathways of the targets
Cytokine-cytokine receptor interaction (hsa04060)
Necroptosis (hsa04217)
Cytosolic DNA-sensing pathway (hsa04623)

## Class
Immunological agent
DG02019  Interleukin inhibitor

## Classification
Drug groups > Immunological agent > DG02019  Interleukin inhibitor
Target-based classification of drugs > Signaling molecules and receptors > Cytokines > Interleukins > IL33

## Comment
Treatment of patients with peanut allergy, dermatitis, and asthma

## Cross-references
CAS: 2022981-44-6
PubChem: 384585426
